MNXR172793: reaction in the MetaNetX namespace

Reaction: AKR4C9 + NADP(+) = Enzyme-ligand complex
Not balanced or not checked.
Compounds:
- AKR4C9 (MNXM1100160; sabiorkM:31018)
- NADP(+) (MNXM5; chebi:58349), C21H25N7O17P3, charge -3, SMILES NC(=O)C1=CC=C[N+]([C@@H]2O[C@H](COP(=O)([O-])OP(=O)([O-])OC[C@H]3O[C@@H](N4C=NC5=C4N=CN=C5N)[C@H](OP(=O)([O-])[O-])[C@@H]3O)[C@@H](O)[C@H]2O)=C1
- Enzyme-ligand complex (MNXM162296; sabiorkM:29030)
EC numbers: 1.1.1

The same reaction in each source database:
- SABIO-RK 15003: NADP+ + AKR4C9 = Enzyme-ligand complex
